Candidate Homo sapiens genes, from OCR of the figure and alias matching: SDHA, SDHB, SDHD, SDHC

Caption: (A) Representation of the TCA cycle and glyoxylate shunt pathway. Promysalin inhibits Sdh, which in turn inhibits the TCA pathway (bottom left). (B) Zone of inhibition assay in TSB (nutrient rich media, top) and M9 minimal media (with succinate as sole carbon source, bottom) against PA14, PAO1, PP KT2440, and PP RW10S1 (producing strain), L to R, when treated with promysalin (P), gentamicin (G), and DMSO (D).
Paper: Promysalin Elicits Species-Selective Inhibition of Pseudomonas aeruginosa by Targeting Succinate Dehydrogenase. Colleen E. Keohane, et al. J Am Chem Soc. 2018 Feb 7;140(5):1774-1782. PMC5869686, F5
Pathway figure: Representation of the TCA cycle and glyoxylate shunt pathway
